Organism: Homo sapiens
Source: PhosphoSitePlus regulatory sites

Modified sites with a known effect (3):
- T1909 phosphorylation: SYQPITTtLKRKQEE | function: molecular association, regulation | protein binding: Calmodulin (induced) | PMID 30142967
- S1918 phosphorylation: KRKQEEVsAVIIQRA | function: molecular association, regulation | protein binding: Calmodulin (induced) | PMID 30142967
- T1934 phosphorylation: RRHLLKRtVKQASFT | function: molecular association, regulation | protein binding: Calmodulin (induced) | PMID 30142967

Protein: SCN1A (sodium voltage-gated channel alpha subunit 1)
Protein type: Channel, sodium; Membrane protein, integral; Membrane protein, multi-pass
UniProt: P35498
